protein gruken
KEGG ortholog K02447
Symbol: GRK

Pathways
* MAPK signaling pathway - fly (map04013)
* Dorso-ventral axis formation (map04320)

Functional classification
* KEGG Orthology (KO) > Brite Hierarchies > Protein families: genetic information processing > Messenger RNA biogenesis
* Messenger RNA biogenesis > Eukaryotic type > mRNA surveillance and transport factors > Factors involved in mRNA localization > Factors that have mRNA localization signals

Genes in model organisms
* Drosophila melanogaster (fruit fly): grk

Cross-references
* GO: 0005154

References
* Thio GL et al. Localization of gurken RNA in Drosophila oogenesis requires elements in the 5' and 3' regions of the transcript. Dev Biol 221:435-46 (2000) doi:10.1006/dbio.2000.9690
